Reaction: 1,2-Dihydroxy-8-carboxynaphthalene + Oxygen <=> 2-Carboxy-2-hydroxy-8-carboxychromene
KEGG reaction R06921

Equation:
1,2-Dihydroxy-8-carboxynaphthalene + Oxygen <=> 2-Carboxy-2-hydroxy-8-carboxychromene

Compounds:
- Oxygen (C00007, O2)
- 1,2-Dihydroxy-8-carboxynaphthalene (C14093, C11H8O4)
- 2-Carboxy-2-hydroxy-8-carboxychromene (C14094, C11H8O6)

Substrate-product pairs:
- 1,2-Dihydroxy-8-carboxynaphthalene / 2-Carboxy-2-hydroxy-8-carboxychromene (RC01443)

Pathways:
- Naphthalene degradation (map00626)
- Microbial metabolism in diverse environments (map01120)

Enzymes:
- (EC 1.13.-.-)

Comment:
- 1,2-dihydroxy-8-carboxynaphthalene dioxygenase
